EC 3.5.4.20: pyrithiamine deaminase

Class: Hydrolases (EC 3.-.-.-) > Acting on carbon-nitrogen bonds, other than peptide bonds (EC 3.5.-.-) > In cyclic amidines (EC 3.5.4.-)
Reaction catalysed:
- 1-(4-amino-2-methylpyrimid-5-ylmethyl)-3-(2-hydroxyethyl)-2-methylpyridinium + H2O + H(+) = 1-(4-hydroxy-2-methylpyrimid-5-ylmethyl)-3-(2-hydroxyethyl)-2-methylpyridinium + NH4(+)
Rhea reactions: 1-(4-amino-2-methylpyrimid-5-ylmethyl)-3-(2-hydroxyethyl)-2-methylpyridinium + H2O + H(+) = 1-(4-hydroxy-2-methylpyrimid-5-ylmethyl)-3-(2-hydroxyethyl)-2-methylpyridinium + NH4(+) (RHEA:14537)
